Bicarbonates
Mus musculus, Comparative Toxicogenomics Database, MeSH D001639

Interactions in context:
- CFTR protein affects the transport of Bicarbonates (PMID 14679199, 15650130)
- CFTR protein mutant form results in decreased secretion of Bicarbonates (PMID 15480994)
- CFTR protein mutant form results in decreased transport of Bicarbonates (PMID 15650130)
- Glyburide inhibits the reaction [CFTR protein affects the transport of Bicarbonates] (PMID 15650130)
- [4,4',4''-(4-propyl-((1)H)-pyrazole-1,3,5-triyl) tris-phenol binds to and results in increased activity of ESR1 protein] which results in increased secretion of Bicarbonates (PMID 18499763)
- [2,3-bis(4-hydroxyphenyl)-propionitrile binds to and results in increased activity of ESR2 protein] which results in increased secretion of Bicarbonates (PMID 18499763)
- Bicarbonates affects the reaction [SLC39A8 protein results in increased uptake of Zinc] (PMID 27956349)
- Bicarbonates promotes the reaction [SLC39A8 protein results in increased uptake of Cadmium] (PMID 16638970)
- SLC39A8 protein results in increased uptake of [Manganese co-treated with Bicarbonates] (PMID 16638970)
- Bicarbonates inhibits the reaction [SLC4A2 protein results in increased uptake of Benzoic Acid] (PMID 9563070)
